Receptor: dpr19
Organism: Drosophila melanogaster

Ligands in cell-cell communication lists:
DIP-epsilon: listed by FlyPhoneDB2; other; high rank; annotation
DIP-zeta: listed by FlyPhoneDB2; other; high rank; annotation